EC 5.1.1.21: isoleucine 2-epimerase (BRENDA)

Protein:
- Lentilactobacillus otakiensis, Lentilactobacillus otakiensis JCM 15040 [Mutaguchi 2013]
- DAAR1 (Q66GM9); Arabidopsis thaliana [Strauch 2015]
- M1GRN3; Lentilactobacillus buchneri, Lentilactobacillus buchneri JCM 1115 [Mutaguchi 2013, Hayashi 2017, Awad 2017]

Reaction and mechanism:
- L-isoleucine = D-allo-isoleucine (L-isoleucine epimerization proceeds through abstraction of the alpha-hydrogen of the substrate by Lys280, while Asp222 serves as the catalytic residue adding an alpha-hydrogen to the quinonoid intermediate to form D-allo-isoleucine, structure-function relationship); Lentilactobacillus buchneri [Hayashi 2017]
- L-isoleucine = D-allo-isoleucine (the racemization reaction by the fold-type I racemases may generally occur thanks to a revised two-base mechanism. Conformational changes provoked by pyridoxal 5'-phosphate binding suggesting an induced fit of the active site entrance door necessary to accommodate pyridoxal 5'-phosphate and substrate molecules); Lentilactobacillus buchneri [Awad 2017]

Natural substrates and products:
- L-isoleucine <=> D-allo-isoleucine; Lentilactobacillus buchneri, Lentilactobacillus buchneri JCM 1115 [Hayashi 2017, Awad 2017]
- L-isoleucine <=> D-isoleucine; Arabidopsis thaliana [Strauch 2015]

Substrates and products:
- the enzyme catalyzes the pyridoxal 5'-phosphate (PLP)-dependent racemization and epimerization of a broad spectrum of nonpolar amino acids from L- to D-form and vice versa, in particular isoleucine; Lentilactobacillus buchneri, Lentilactobacillus buchneri JCM 1115 [Awad 2017]
- the enzyme does not require pyridoxal 5'-phosphate for its activity. Compared with Ile, DAAR1 shows 1 and 5% relative activity toward Leu and Val, respectively. DAAR1 shows no activity toward N-acetyl-L-Ile, a commercially available surrogate for N-malonyl-L-Ile, suggesting that DAAR1 does not use a N-derivatized substrate; Arabidopsis thaliana [Strauch 2015]
- the enzyme specifically catalyzes racemization of nonpolar amino acids at the C-2 position. No activity toward the L- and D-forms of Asp, Glu, Lys, Arg, His, Orn, Thr, Asn, Gln, Trp, and tert-Leu; Lentilactobacillus buchneri, Lentilactobacillus buchneri JCM 1115 [Mutaguchi 2013]
- (R)-2-aminobutyric acid <=> (S)-2-aminobutyric acid (activity is 42% compared to D-allo-isoleucine); Lentilactobacillus buchneri [Mutaguchi 2013]
- (S)-2-aminobutyric acid <=> (R)-2-aminobutyric acid (activity is 32% compared to L-isoleucine); Lentilactobacillus buchneri [Mutaguchi 2013]
- D-allo-isoleucine -> L-isoleucine; Lentilactobacillus otakiensis, Lentilactobacillus otakiensis JCM 15040 [Mutaguchi 2013]
- D-allo-isoleucine <=> L-isoleucine; Lentilactobacillus buchneri [Mutaguchi 2013]
- D-leucine -> L-leucine (activity is 30% compared to D-allo-isoleucine); Lentilactobacillus buchneri [Mutaguchi 2013]
- D-methionine -> L-methionine (activity is 20% compared to D-allo-isoleucine); Lentilactobacillus buchneri [Mutaguchi 2013]
- D-norleucine <=> L-norleucine (activity is 59% compared to D-allo-isoleucine); Lentilactobacillus buchneri [Mutaguchi 2013]
- D-norvaline <=> L-norvaline (activity is 83% compared to D-allo-isoleucine); Lentilactobacillus buchneri, Lentilactobacillus buchneri JCM 1115 [Mutaguchi 2013]
- D-phenylalanine -> L-phenylalanine (activity is 25% compared to D-allo-isoleucine); Lentilactobacillus buchneri [Mutaguchi 2013]
- D-valine <=> L-Val (activity is 52% compared to D-allo-isoleucine); Lentilactobacillus buchneri [Mutaguchi 2013]
- L-isoleucine -> D-allo-isoleucine; Lentilactobacillus otakiensis, Lentilactobacillus otakiensis JCM 15040 [Mutaguchi 2013]
- L-isoleucine <=> D-allo-isoleucine; Lentilactobacillus buchneri [Mutaguchi 2013]
- L-leucine -> D-leucine (activity is 30% compared to L-isoleucine); Lentilactobacillus buchneri [Mutaguchi 2013]
- L-leucine <=> D-leucine (1% of the activity with L-isoleucine); Arabidopsis thaliana [Strauch 2015]
- L-Methionine -> D-Methionine (activity is 19% compared to L-isoleucine); Lentilactobacillus buchneri, Lentilactobacillus buchneri JCM 1115 [Mutaguchi 2013]
- L-Norleucine <=> D-Norleucine (activity is 50% compared to L-isoleucine); Lentilactobacillus buchneri, Lentilactobacillus buchneri JCM 1115 [Mutaguchi 2013]
- L-Norvaline <=> D-Norvaline (activity is 56% compared to L-isoleucine); Lentilactobacillus buchneri, Lentilactobacillus buchneri JCM 1115 [Mutaguchi 2013]
- L-phenylalanine -> D-phenylalanine (activity is 24% compared to L-isoleucine); Lentilactobacillus buchneri [Mutaguchi 2013]
- L-valine <=> D-Val (activity is 48% compared to L-isoleucine); Lentilactobacillus buchneri [Mutaguchi 2013]
- L-valine <=> D-valine (5% of the activity with L-isoleucine); Arabidopsis thaliana [Strauch 2015]

Cofactors:
- enzyme does not require pyridoxal 5'-phosphate for its activity; Arabidopsis thaliana [Strauch 2015]
- pyridoxal 5'-phosphate; Lentilactobacillus buchneri, Lentilactobacillus otakiensis [Mutaguchi 2013]
- pyridoxal 5'-phosphate (PLP, a marked structural change occurs around the active site upon binding of pyridoxal 5'-phosphate that provides a solvent-inaccessible environment for the enzymatic reaction); Lentilactobacillus buchneri [Hayashi 2017]
- pyridoxal 5'-phosphate (PLP, dependent on); Lentilactobacillus buchneri [Awad 2017]

Inhibitors (-):
- hydroxylamine; Lentilactobacillus otakiensis [Mutaguchi 2013]
- hydroxylamine (almost fully inactivated by the first dialysis against buffer containing 50 mM hydroxylamine, after which about 75% of the activity is recovered by a subsequent dialysis against buffer containing 1 mM pyridoxal 5'-phosphate); Lentilactobacillus buchneri [Mutaguchi 2013]

KM:
- 13.2 mM for D-allo-isoleucine (pH 5.5, 37°C); Lentilactobacillus buchneri [Mutaguchi 2013]
- 13.2 mM for D-allo-isoleucine (recombinant wild-type enzyme, pH and temperature not specified in the publication); Lentilactobacillus buchneri [Hayashi 2017]
- 13.8 mM for D-allo-isoleucine (recombinant mutant D222N, pH and temperature not specified in the publication); Lentilactobacillus buchneri [Hayashi 2017]
- 16 mM for D-allo-isoleucine (recombinant mutant D222A, pH and temperature not specified in the publication); Lentilactobacillus buchneri [Hayashi 2017]
- 16 mM for L-isoleucine (recombinant mutant Y142F, pH and temperature not specified in the publication); Lentilactobacillus buchneri [Hayashi 2017]
- 17 mM for L-isoleucine (recombinant His-tagged enzyme, pH 8.0, 22°C); Arabidopsis thaliana [Strauch 2015]
- 35 mM for D-allo-isoleucine (recombinant mutant Y142F, pH and temperature not specified in the publication); Lentilactobacillus buchneri [Hayashi 2017]
- 4.46 mM for L-isoleucine (recombinant mutant D222N, pH and temperature not specified in the publication); Lentilactobacillus buchneri [Hayashi 2017]
- 4.58 mM for L-isoleucine (recombinant mutant D222A, pH and temperature not specified in the publication); Lentilactobacillus buchneri [Hayashi 2017]
- 5 mM for L-isoleucine (pH 5.5, 37°C); Lentilactobacillus buchneri [Mutaguchi 2013]
- 5 mM for L-isoleucine (recombinant wild-type enzyme, pH and temperature not specified in the publication); Lentilactobacillus buchneri [Hayashi 2017]

kcat:
- 0.0238 s-1 for L-isoleucine (recombinant mutant D222N, pH and temperature not specified in the publication); Lentilactobacillus buchneri [Hayashi 2017]
- 0.0461 s-1 for D-allo-isoleucine (recombinant mutant D222N, pH and temperature not specified in the publication); Lentilactobacillus buchneri [Hayashi 2017]
- 1.65 s-1 for L-isoleucine (recombinant mutant D222A, pH and temperature not specified in the publication); Lentilactobacillus buchneri [Hayashi 2017]
- 11.03 s-1 for L-isoleucine (recombinant His-tagged enzyme, pH 8.0, 22°C); Arabidopsis thaliana [Strauch 2015]
- 279 s-1 for L-isoleucine (recombinant mutant Y142F, pH and temperature not specified in the publication); Lentilactobacillus buchneri [Hayashi 2017]
- 3.56 s-1 for D-allo-isoleucine (recombinant mutant D222A, pH and temperature not specified in the publication); Lentilactobacillus buchneri [Hayashi 2017]
- 434 s-1 for D-allo-isoleucine (recombinant mutant Y142F, pH and temperature not specified in the publication); Lentilactobacillus buchneri [Hayashi 2017]
- 502 s-1 for L-isoleucine (pH 5.5, 37°C); Lentilactobacillus buchneri [Mutaguchi 2013]
- 502 s-1 for L-isoleucine (recombinant wild-type enzyme, pH and temperature not specified in the publication); Lentilactobacillus buchneri [Hayashi 2017]
- 939 s-1 for D-allo-isoleucine (pH 5.5, 37°C); Lentilactobacillus buchneri [Mutaguchi 2013]
- 939 s-1 for D-allo-isoleucine (recombinant wild-type enzyme, pH and temperature not specified in the publication); Lentilactobacillus buchneri [Hayashi 2017]

kcat/KM:
- 0.00334 mM-1 s-1 for D-allo-isoleucine (recombinant mutant D222N, pH and temperature not specified in the publication); Lentilactobacillus buchneri [Hayashi 2017]
- 0.00534 mM-1 s-1 for L-isoleucine (recombinant mutant D222N, pH and temperature not specified in the publication); Lentilactobacillus buchneri [Hayashi 2017]
- 0.223 mM-1 s-1 for D-allo-isoleucine (recombinant mutant D222A, pH and temperature not specified in the publication); Lentilactobacillus buchneri [Hayashi 2017]
- 0.361 mM-1 s-1 for L-isoleucine (recombinant mutant D222A, pH and temperature not specified in the publication); Lentilactobacillus buchneri [Hayashi 2017]
- 0.65 mM-1 s-1 for L-isoleucine (recombinant His-tagged enzyme, pH 8.0, 22°C); Arabidopsis thaliana [Strauch 2015]
- 101 mM-1 s-1 for L-isoleucine (pH 5.5, 37°C); Lentilactobacillus buchneri [Mutaguchi 2013]
- 101 mM-1 s-1 for L-isoleucine (recombinant wild-type enzyme, pH and temperature not specified in the publication); Lentilactobacillus buchneri [Hayashi 2017]
- 12.4 mM-1 s-1 for D-allo-isoleucine (recombinant mutant Y142F, pH and temperature not specified in the publication); Lentilactobacillus buchneri [Hayashi 2017]
- 17.5 mM-1 s-1 for L-isoleucine (recombinant mutant Y142F, pH and temperature not specified in the publication); Lentilactobacillus buchneri [Hayashi 2017]
- 71.4 mM-1 s-1 for D-allo-isoleucine (pH 5.5, 37°C); Lentilactobacillus buchneri [Mutaguchi 2013]
- 71.4 mM-1 s-1 for D-allo-isoleucine (recombinant wild-type enzyme, pH and temperature not specified in the publication); Lentilactobacillus buchneri [Hayashi 2017]

Specific activity:
- 116 µmol/min/mg (pH 5.5, 37°C, recombinant enzyme, substrate: D-norleucine); Lentilactobacillus buchneri [Mutaguchi 2013]
- 131 µmol/min/mg (pH 5.5, 37°C, recombinant enzyme, substrate: D-valine); Lentilactobacillus buchneri [Mutaguchi 2013]
- 149 µmol/min/mg (pH 5.5, 37°C, recombinant enzyme, substrate: L-isoleucine); Lentilactobacillus buchneri [Mutaguchi 2013]
- 183 µmol/min/mg (pH 5.5, 37°C, recombinant enzyme, substrate: D-norvaline); Lentilactobacillus buchneri [Mutaguchi 2013]
- 221 µmol/min/mg (pH 5.5, 37°C, recombinant enzyme, substrate: D-allo-isoleucine); Lentilactobacillus buchneri [Mutaguchi 2013]
- 32 µmol/min/mg (pH 5.5, 37°C, recombinant enzyme, substrate: L-methionine); Lentilactobacillus buchneri [Mutaguchi 2013]
- 34.3 µmol/min/mg (pH 5.5, 37°C); Lentilactobacillus otakiensis [Mutaguchi 2013]
- 35.7 µmol/min/mg (pH 5.5, 37°C, recombinant enzyme, substrate: L-phenylalanine); Lentilactobacillus buchneri [Mutaguchi 2013]
- 44.2 µmol/min/mg (pH 5.5, 37°C, recombinant enzyme, substrate: L-leucine); Lentilactobacillus buchneri [Mutaguchi 2013]
- 44.5 µmol/min/mg (pH 5.5, 37°C, recombinant enzyme, substrate: D-isoleucine); Lentilactobacillus buchneri [Mutaguchi 2013]
- 47.7 µmol/min/mg (pH 5.5, 37°C, recombinant enzyme, substrate: (S)-2-aminobutyric acid); Lentilactobacillus buchneri [Mutaguchi 2013]
- 54.8 µmol/min/mg (pH 5.5, 37°C, recombinant enzyme, substrate: D-leucine); Lentilactobacillus buchneri [Mutaguchi 2013]
- 66.3 µmol/min/mg (pH 5.5, 37°C, recombinant enzyme, substrate: (R)-2-aminobutyric acid); Lentilactobacillus buchneri [Mutaguchi 2013]
- 71.7 µmol/min/mg (pH 5.5, 37°C, recombinant enzyme, substrate: L-valine); Lentilactobacillus buchneri [Mutaguchi 2013]
- 74.1 µmol/min/mg (pH 5.5, 37°C, recombinant enzyme, substrate: L-norleucine); Lentilactobacillus buchneri [Mutaguchi 2013]
- 83.4 µmol/min/mg (pH 5.5, 37°C, recombinant enzyme, substrate: L-norvaline); Lentilactobacillus buchneri [Mutaguchi 2013]
- 93.7 µmol/min/mg (pH 5.5, 37°C, recombinant enzyme, substrate: D-methionine); Lentilactobacillus buchneri [Mutaguchi 2013]

Function:
- exploitation of natural metabolic variation by integrating metabolomics with genome-wide association as an approach for functional genomics study of specialized metabolism; Arabidopsis thaliana [Strauch 2015]
- identification of the active site residues responsible for its nonpolar amino acid recognition and reactivity specificity from structure comparisons with the alpha-amino-epsilon-caprolactam racemase (EC 5.1.1.15) from Achromobacter obae and the cystathionine beta-lyase (EC 4.4.1.8) from Escherichia coli (PDB IDs 2ZUK and 3DXW), active site structure, overview; Lentilactobacillus buchneri [Awad 2017]
- the enzyme is a fold-type I racemase, similar to the alpha-amino-epsilon-caprolactam racemase (EC 5.1.1.15). The active-site cavity in the apoenzyme structure is much more solvent-accessible than that in the pyridoxal 5'-phosphate-bound structure. A marked structural change occurs around the active site upon binding of pyridoxal 5'-phosphate that provides a solvent-inaccessible environment for the enzymatic reaction. Detailed enzyme structure analysis and structure comparisons, active site and substrate/ligand-binding structre, structure-function relationship, overview; Lentilactobacillus buchneri [Hayashi 2017]
- evolution (the enzyme belongs to the fold-type I subgroup of pyridoxal 5'-phosphate-dependent enzymes and is very close to aminobutyrate aminotransferases family); Lentilactobacillus buchneri [Awad 2017]
- evolution (the enzyme is a eukaryotic member of a large and widely conserved phenazine biosynthesis protein PhzF-like protein family and belongs to a D-amino acid racemase gene family. The phenazine biosynthesis-like protein family (PF02567), which is closely related to the DAP epimerase (PF01678), proline racemase (PF05544), and PrpF (PF04303) families); Arabidopsis thaliana [Strauch 2015]
- evolution (the enzyme is a fold-type I racemase); Lentilactobacillus buchneri [Hayashi 2017]
- malfunction (a daar1 enzyme knockout mutant shows highly reduced levels of N-malonyl-D-allo-isoleucine); Arabidopsis thaliana [Strauch 2015]
- physiological function (the amino acid racemase is responsible for the biosynthesis of N-malonyl-D-allo-isoleucine. DAAR1 does not use a N-derivatized substrate and the malonylation of D-amino acids occurs downstream in the metabolic pathway); Arabidopsis thaliana [Strauch 2015]

Source tissue:
- leaf; Arabidopsis thaliana [Strauch 2015]

Variants:
- generation of a T-DNA insertion mutant of gene daar1 leading to highly reduced levels of N-malonyl-D-allo-isoleucine; Arabidopsis thaliana [Strauch 2015]
- D222A (site-directed mutagenesis, the mutant shows reduced activity and altered kinetics compared to the wild-type enzyme); Lentilactobacillus buchneri [Hayashi 2017]
- D222N (site-directed mutagenesis, the mutant shows reduced activity and altered kinetics compared to the wild-type enzyme); Lentilactobacillus buchneri [Hayashi 2017]
- Y142F (site-directed mutagenesis, the mutant shows reduced activity and altered kinetics compared to the wild-type enzyme); Lentilactobacillus buchneri [Hayashi 2017]

Subunits:
- detailed enzyme structure analysis and structure comparisons, analysis of the structures bound with reaction-intermediate analogues (PLP-L-Ile and PLP-D-allo-Ile), overview; Lentilactobacillus buchneri [Hayashi 2017]
- tetramer (4 * 49000, SDS-PAGE); Lentilactobacillus buchneri [Mutaguchi 2013]
- tetramer (the enzyme assembles as a tetramer, with each subunit being composed of N-terminal, C-terminal, and large PLP-binding domains); Lentilactobacillus buchneri [Hayashi 2017]

Molecular weight:
- 200000 Da (gel filtration); Lentilactobacillus buchneri [Mutaguchi 2013]
- 200000 Da (recombinnat His-tagged enzyme, gel filtration); Lentilactobacillus buchneri [Awad 2017]
- 49000 Da (4 * 49000, SDS-PAGE); Lentilactobacillus buchneri [Mutaguchi 2013]

pH optimum:
- 5.5 (assay at); Lentilactobacillus buchneri, Lentilactobacillus otakiensis [Mutaguchi 2013]
- 8 (assay at); Arabidopsis thaliana [Strauch 2015]

Temperature optimum:
- 22 °C (assay at room temperature); Arabidopsis thaliana [Strauch 2015]
- 37 °C (assay at); Lentilactobacillus buchneri, Lentilactobacillus otakiensis [Mutaguchi 2013]
- 45 °C (highest activity for the reaction with D-allo-L-isoleucine); Lentilactobacillus buchneri [Mutaguchi 2013]
- 50 °C (highest activity for the reaction with L-isoleucine); Lentilactobacillus buchneri [Mutaguchi 2013]

pH stability:
- 5-11 (the enzyme retains about 80% of its activity after incubation for 30 min); Lentilactobacillus buchneri [Mutaguchi 2013]

Thermal stability:
- 60 °C (30 min, the enzyme retains more than 80% of its activity); Lentilactobacillus buchneri [Mutaguchi 2013]

Storage:
- purified recombinant His-tagged enzyme, rapid loss of activity at room temperature and when storing the enzyme at 4°C for overnight; Arabidopsis thaliana [Strauch 2015]

Crystal structure:
- purified recombinant detagged enzyme in apoform, in complex with pyridoxal 5'-phosphate, in complex with N-(5'-phosphopyridoxyl)-L-isoleucine, and in complex with N-(5'-phosphopyridoxyl)-D-allo-isoleucine. By sitting drop vapour diffusion method, for crystals of PLP-bound enzyme, mixing of 0.002 ml enzyme solution containing 0.05 mM PLP 33% 2-propanol, 0.2 M magnesium acetate, 0.1 M cacodylate buffer pH 6.5, for crystals of the apoenzyme mixing of 0.001 ml enzyme solution containing 2 mM D-tert-Leu and 0.1 mM PLP with 0.001 ml of 0.5 M NaCl, 10 mM MgCl2, 10mM hexadecyltrimethylammonium bromide, for crystals of the PLP-L-Ile-bound enzyme, mixing of 0.001 ml protein solution with 0.001 ml of PLP-L-Ile, 20% PEG 3000, 0.2 M NaCl, 0.1 M HEPES, pH 7.5, and for crystals of the PLP-D-allo-Ile-bound enzyme are grown in sitting drops composed of 0.001 ml enzyme solution containing 1 mM PLP-D-allo-Ile mixed with an equal volume of 50 mM cadmium sulfate hydrate, 0.76 M sodium acetate trihydrate, and 0.1 M HEPES, pH 7.5. In all cases, drops are equilibrated against 0.1 ml mother liquor at 20°C, X-ray diffraction structure determination and analysis at resolutions of 2.77 A, 1.94 A, 2.65 A, and 2.12 A, respectively, molecular replacement using with the tetrameric structure of GABA-AT from Sulfolobus tokodaii (PDB ID 2eo5); Lentilactobacillus buchneri [Hayashi 2017]
- purified recombinant His-tagged enzyme alone or in complex with pyridoxal 5'-phosphate, hanging drop vapour diffusion technique, mixing of 0.002 ml of 2-8 mg/ml protein in 50 mM Na-phosphate, pH 7.2, and 0.1 mM 2-mercaptoethanol, with 0.002 ml of reservoir solution containing 12-18% PEG 3350 and 100 mM lithium citrate, 20°C, several weeks, for complex crystals soaking in pyridoxal 5'-phosphate containing mother liquor, X-ray diffraction structure determination and analysis at 2.6 A and 2.15 A resolution, respectively; Lentilactobacillus buchneri [Awad 2017]

Cloning:
- expressed in Escherichia coli; Lentilactobacillus buchneri [Mutaguchi 2013]
- gene daar1, genotyping, untargeted metabolite profiling and genome-wide association analysis on 440 natural accessions of Arabidopsis thaliana to establish genetic linkages between metabolites and genes, recombinant expression of His-tagged enzyme DAAR1 in Escherichia coli strain Rosetta 2 pLysS. The affinity tag does not affect enzyme activity or stability; Arabidopsis thaliana [Strauch 2015]
- recombinant expression of codon-optimized, His-tagged enzyme in Escherichia coli strain BL21(DE3); Lentilactobacillus buchneri [Awad 2017]
- sequence comparisons, recombinant expression of His/ProS2-tagged wild-type and mutant enzymes; Lentilactobacillus buchneri [Hayashi 2017]

Purification:
- recombinant His-tagged enzyme DAAR1 from Escherichia coli strain Rosetta 2 pLysS by nickel affinity chromatography; Arabidopsis thaliana [Strauch 2015]
- recombinant His-tagged enzyme from Escherichia coli strain BL21(DE3) by nickel affinity chromtography and gel filtration; Lentilactobacillus buchneri [Awad 2017]
- recombinant His/ProS2-tagged wild-type and mutant enzymes, tag cleavage; Lentilactobacillus buchneri [Hayashi 2017]

Names used:
- amino acid racemase; Arabidopsis thaliana [Strauch 2015]
- BCAA racemase; Lentilactobacillus buchneri [Mutaguchi 2013]
- BCAA racemase (UniProt); Lentilactobacillus buchneri [Hayashi 2017, Awad 2017]
- branched-chain amino-acid racemase; Lentilactobacillus buchneri [Hayashi 2017]
- D-amino acid racemase; Arabidopsis thaliana [Strauch 2015]
- DAAR1; Arabidopsis thaliana [Strauch 2015]
- ILEP; Lentilactobacillus buchneri [Hayashi 2017]
- isoleucine 2-epimerase; Lentilactobacillus buchneri [Hayashi 2017, Awad 2017]
- phenazine biosynthesis PhzC/PhzF family protein (UniProt); Arabidopsis thaliana [Strauch 2015]
- PLP-dependent fold-type I isoleucine 2-epimerase; Lentilactobacillus buchneri [Awad 2017]
- PLP-independent racemase; Arabidopsis thaliana [Strauch 2015]

References:
[Mutaguchi 2013] Mutaguchi, Y.; Ohmori, T.; Wakamatsu, T.; Doi, K.; Ohshima, T. Identification, purification, and characterization of a novel amino acid racemase, isoleucine 2-epimerase, from Lactobacillus species (2013), J. Bacteriol., 195, 5207-5215.
[Hayashi 2017] Hayashi, J.; Mutaguchi, Y.; Minemura, Y.; Nakagawa, N.; Yoneda, K.; Ohmori, T.; Ohshima, T.; Sakuraba, H. Crystal structure of the novel amino-acid racemase isoleucine 2-epimerase from Lactobacillus buchneri (2017), Acta Crystallogr. Sect. D, 73, 428-437 .
[Awad 2017] Awad, R.; Gans, P.; Reiser, J.B. Structural insights into the substrate recognition and reaction specificity of the PLP-dependent fold-type I isoleucine 2-epimerase from Lactobacillus buchneri (2017), Biochimie, 137, 165-173 .
[Strauch 2015] Strauch, R.C.; Svedin, E.; Dilkes, B.; Chapple, C.; Li, X. Discovery of a novel amino acid racemase through exploration of natural variation in Arabidopsis thaliana (2015), Proc. Natl. Acad. Sci. USA, 112, 11726-11731 .